A compound

[Properties]
  Formula: C4H6O5
  Exact mass: 134.0215
  Mol weight: 134.09

[Reactions]
  ATP + this compound <=> ADP + 3-Dehydro-4-phospho-L-erythronate (R11706, EC 2.7.1.217)
  2-Dehydro-L-erythronate <=> this compound (R11721, EC 5.3.1.35)

The compound described above: 3-Dehydro-L-erythronate
KEGG compound C21612

[Cross-references]
  PubChem: 340125670
